# Alpha-1,3-mannosyl-glycoprotein 4-beta-N-acetylglucosaminyltransferase C (gene MGAT4C, UniProt Q9UBM8, HMDBP11827, locus 12q21); also called N-acetylglucosaminyltransferase IV homolog, N-glycosyl-oligosaccharide-glycoprotein N-acetylglucosaminyltransferase IVc, UDP-N-acetylglucosamine: alpha-1,3-D-mannoside beta-1,4-N-acetylglucosaminyltransferase IVc, hGnT-IV-H, GlcNAc-T IVc, GnT-IVc, N-acetylglucosaminyltransferase IVc

Organism: Homo sapiens
EC: 2.4.1.145
Specific function: Glycosyltransferase that participates in the transfer of N-acetylglucosamine (GlcNAc) to the core mannose residues of N-linked glycans. Catalyzes the formation of the GlcNAcbeta1-4 branch on the GlcNAcbeta1-2Manalpha1-3 arm of the core structure of N-linked glycans. Essential for the production of tri- and tetra-antennary N-linked sugar chains (By similarity). Does not catalyze the transfer of GlcNAc to the Manalpha1-6 arm to form GlcNAcBeta1-4Manalpha1-6 linkage ('GnT-VI' activity).

## Reactions
Uridine diphosphate-N-acetylglucosamine + 3-(2-(N-acetyl-beta-D-glucosaminyl)-alpha-D-mannosyl)-beta-D-mannosyl-R = Uridine 5'-diphosphate + 3-(2,4-bis(N-acetyl-beta-D-glucosaminyl)-alpha-D-mannosyl)-beta-D-mannosyl-R (experimental data)
UDP-N-acetyl-D-glucosamine+ = UDP+ (experimental data; R05992)

## Pathways
N-Glycan biosynthesis (map00510); protein glycosylation

## Associated metabolites
Uridine diphosphate-N-acetylglucosamine; Uridine 5'-diphosphate

## Gene Ontology
Biological process: protein N-linked glycosylation via asparagine; post-translational protein modification
Cellular component: Golgi membrane; integral to membrane
Molecular function: metal ion binding; alpha-1,3-mannosylglycoprotein 4-beta-N-acetylglucosaminyltransferase activity